Candidate Homo sapiens genes, from OCR of the figure and alias matching: FLNB, CDK4, MAP2K3, CRKL, ZNF274, FOS, JUN, BTG3, G0S2, AP2B1

Caption: During the aging process, FLNB, MAP2K3, CRKL, FOS and JUN play key roles in the MAPK signaling pathway. In addition, FYN, CDK4, LCK, FOS, and JUN are involved in T-cell receptor signaling pathway, and MAGED1, CRKL, ZNF274 and JUN are involved in neurotrophin signaling pathway. In order to overcome the cellular dysfunction caused by accumulated genetic mutations during the aging process, the transcription factor JUN can be activated by a wide variety of stress signals, including the MAPK signaling, T-cell receptor signaling, and neurotrophin signaling pathways. This results in various cellular responses, including cell cycle, cell communication, apoptosis, cell death, biological regulation, cell transport, and response to stimulus. In this figure, the light blue blocks represent the proteins involved in the indicated pathways, the dark green node represents the TF the dark blue blocks represent the TFs target genes, the light green nodes represent the miRNAs, the red nodes represent DNA methylation of genes, the yellow nodes represent the mutation of genes, arrows represent activation of proteins, and link represents interaction between these two proteins.
Paper: Investigating the specific core genetic-and-epigenetic networks of cellular mechanisms involved in human aging in peripheral blood mononuclear cells. Cheng-Wei Li, et al. Oncotarget. 2016 Feb 23;7(8):8556-8579. PMC4890987, Figure 10
Pathway figure: Investigating the specific core genetic-and-epigenetic networks of cellular mechanisms involved in human aging in peripheral blood mononuclear cells
